Data on one enzyme class from the literature (BRENDA) (part 2 of 14)

Enzyme: EC 3.2.1.17: lysozyme.
Protein:
- further papers [Lian 2012, Pham 2012, Atakisi 2018, Kurdyumov 2015, Takemi 2019, Tihonov 2015, Wang 2018, Li 2018, Cai 2019, Wu 2019, Guan 2019, Sheng 2016, Elmogy 2015, Oliveira Silva 2015, Wu 2015, Yang 2019]
- 101-succinimide lysozyme; Gallus gallus [Tomizawa 1994]
- 2 forms CHIT24 and CHIT3; Medicago sativa [Minic 1998]
- ATCC 824; Clostridium acetobutylicum [Croux 1992]
- Atlantic halibut; Hippoglossus hippoglossus [Bresolin de Souza 2016]
- Cuvier tortoise; Nilssonia gangetica [Gayen 1977]
- Dabry's sturgeon; Acipenser dabryanus [Zhang 2018]
- K-187, two extracellular forms FI and FII; Pseudomonas aeruginosa [Wang 1997]
- Peking-duck; Anas platyrhynchos [Kondo 1982]
- T2, N20F, lambda, F1,F5, Kp, 2, Pf15, A-22, F12,13,14, P1,P14, N1 and others; Bacteriophage sp. [Tsugita 1971]
- XL 1; Lysobacter sp. [Tsfasman 2007]
- annelid; Nephtys hombergii [Perin 1973]
- baboon; Papio cynocephalus [Buss 1971]
- cauliflower; Brassica oleracea [Manikandan 2015]
- digestive lysozymes 1 and 2, i.e. MdL1 and MdL2; Musca domestica [Cancado 2010]
- dipterous; Ceratitis capitata [Fernandez-Sousa 1977]
- enzyme induced in Salmonella typhimurium; Lederbergvirus P22 [Koteswara Rao 1971]
- enzyme is product of e gene for lysis from within, or gene 5 for lysis from without; Tequatrovirus T4 [Szewczyk 1981]
- expression of recombinant Ca2+-binding lysozyme in Aspergillus niger; Equus caballus, Gallus gallus, Homo sapiens [Spencer 1999]
- gastric mucosa: 3 lysozymes c, other tissues: no lysozyme c, low levels of another lysozyme, g class; Bos taurus [Dobson 1984]
- gene expression in: Saccharomyces cerevisiae; Homo sapiens [Castanon 1988, Hayakawa 1987]
- gene hlyz; Homo sapiens [Lamppa 2013]
- harlequin ladybird beetle; Harmonia axyridis [Beckert 2016]
- house fly; Musca domestica [Ito 1995]
- human cell lines HeLa and MCF-7; Gallus gallus [Matthias 1982]
- isolated from soil; Bacillus licheniformis, Bacillus licheniformis TIB320 [Zhang 2014]
- isozyme OHLysG1, OHLysG2 and OHLysG3; isozyme OHLysG2; isozyme OHLysG3; Oncomelania hupensis [Zhang 2012]
- mare; Equus caballus [Jauregui-Adell 1972]
- murein hydrolase, endolysin Ply3626 of dual lysis system consisting of holin and endolysin; Clostridium phage phi3626 [Zimmer 2002]
- phage T4 induced; Escherichia coli [Alber 1987, Szewczyk 1983]
- pyocinogenic; Pseudomonas aeruginosa [Ochi 1978]
- soft tick; Ornithodoros moubata [Kopacek 1999]
- synthesized in Escherichia coli; Lambdavirus lambda [Black 1969]
- trout, c-type; Oncorhynchus mykiss [Grinde 1988]
- turkey; Meleagris gallopavo [Wang 1991]
- turnip; Brassica sp. [Wang 1991, Bernier 1971]
- two domains crosslinked between Trp62 and Asp101; Gallus gallus [Ueda 1991]
- type c; Ruminantia [Dobson 1984]
- var. botrytis; Brassica oleracea [Callewaert 2005, Nakimbugwe 2006a]
- wheat, multiple electrophoretic forms; Triticum aestivum [Audy 1988]
- wild-type and engineered enzyme expressed in Saccharomyces cerevisiae; Gallus gallus [Kato 1992]
- 1271984 (Q7QF28), 1270806 (Q7QHB9) (1271984 (Q7QF28): isoform Lys i-2; 1270806 (Q7QHB9): isoform Lys i-1); Anopheles gambiae [Paskewitz 2008]
- A0A075X1K1 (gene RpLysPh); Ruditapes philippinarum [Ding 2014]
- A6PZ97; Salmo salar [Kyomuhendo 2010]
- A6PZ97, LYSC2 (B5XA65); Salmo salar [Myrnes 2013]
- A9LN31, A9LN32; Rhodnius prolixus [Ursic-Bedoya 2008]
- acmB (Q8KKF9) (subsp. cremoris, strain MG1363); Lactococcus lactis [Huard 2003]
- AGAP007347 (Q17005); Anopheles gambiae [Kajla 2010]
- B3GQR5; Musca domestica [Ren 2009]
- B3VHW3 (i.e. Pleuronectes maximus); Scophthalmus maximus [Yu 2013]
- e (D9IEF7); Tequatrovirus T4 [Boura 2017]
- E (P00720); Tequatrovirus T4 [Yousef 2006, Ando 2008, Peng 2008]
- G8CYM6 (collected from Xiaoyue River, Chaoyang district, Beijing); Physella acuta [Guo 2014]
- I6ZIX7; Cristaria plicata [Dai 2015]
- LYG2 (Q86SG7); Homo sapiens [Huang 2011]
- LYS (P80189); Bos taurus [Ito 1993]
- lys411 (A1BPG9) (bacteriophage of Xanthomonas oryzae pv. oryzae); Xanthomonas phage Xo411 [Lee 2006]
- LYZ (P00698); Gallus gallus [Deshpande 2005, Higman 2004, Cheng 2006, Hirakawa 2006, Yang 2008, Chen 2009, Yum 2009, Maroufi 2008, Wu 2008, Kumar 2009, Kawamura 2008a, Desfougeres 2008, Annunziata 2008, Goto 2008, Takezawa 2008, Wang 2009a, Kyomuhendo 2008, Iwai 2008, Chaudhary 2009, Callewaert 2008, Caldarini 2009, Ganguli 2009, Held 2014, Matano 2015, Floros 2017]
- LYZ (P00698); further papers [Sharma 2016, Tegl 2016]
- LYZ (P61626); Homo sapiens [Lin 2009, Matano 2015]
- LYZ (Q7LZQ1); Pelodiscus sinensis [Siritapetawee 2009]
- LYZ (Q7LZQ2); Aix sponsa [Kawamura 2012]
- LYZ2 (Q06283); Bos taurus [Nonaka 2009]
- P00705; Anas platyrhynchos [Langley 2018]
- P00705 (Pekin duck); Anas platyrhynchos [Langley 2017]
- P00718; Anser anser [Hirakawa 2008, Kyomuhendo 2008]
- P80190; Ovis aries [Ito 1993]
- P84496; Alopochen aegyptiaca [Kawamura 2012]
- P86383 (i-type lysozyme, two isozymes lysozyme A and lysozyme B); Meretrix lusoria [Kuwano 2013]
- PHIKZ144 (Q8SD18) (Pseudomonas bacteriophage); Phikzvirus phiKZ [Fokine 2008]
- Q075V3; Azumapecten farreri [Zhao 2007]
- Q19R28; Helicoverpa armigera [Zhang 2009]
- Q7YT16; Musca domestica [Cancado 2007]
- Q7YT16, Q7YT17 (Q7YT17: Lys-rich lysozyme 2 fragment); Musca domestica [Marana 2006]
- Q859R8 (phiIN93); Thermus virus IN93, Thermus virus IN93 phiIN93 [Matsushita 2008]
- Q8IT75; Penaeus monodon [Xing 2008]
- R4UMR3; Ictalurus punctatus [Pridgeon 2013]
- U5KC58 (gene abLysI); Haliotis discus discus [Bathige 2013]

References:
[Castanon 1988] Castanon, M.J.; Spevak, W.; Adolf, G.R.; Chlebowicz-Sledziewska, E.; Sledtiewski, A. Cloning of human lysozyme gene and expression in the yeast Saccharomyces cerevisiae (1988), Gene, 66, 223-234.
[Tomizawa 1994] Tomizawa, H.; Yamada, H.; Ueda, T.; Imoto, T. Isolation and characterization of 101-succinimide lysozyme that possesses the cyclic imide at Asp101-Gly102 (1994), Biochemistry, 33, 8770-8774.
[Hayakawa 1987] Hayakawa, T.; Toibana, A.; Marumoto, R.; Nakahama, K.; Kikuchi, M.; Fujimoto, K.; Ikehara, M. Expression of human lysozyme in an insoluble form in yeast (1987), Gene, 56, 53-59.
[Matthias 1982] Matthias, P.D.; Renkawitz, R.; Grez, M.; Schutz, G. Transient expression of the chicken lysozyme gene after transfer into human cells (1982), EMBO J., 1, 1207-1212.
[Audy 1988] Audy, P.; Trudel, J.; Asselin, A. Purification and characterization of a lysozyme from wheat germ (1988), Plant Sci., 58, 43-50.
[Grinde 1988] Grinde, B.; Jolles, J.; Jolles, P. Purification and characterization of two lysozymes from rainbow trout (Salmo gairdneri) (1988), Eur. J. Biochem., 173, 269-273.
[Alber 1987] Alber, T.; Matthews, W. Structure and thermal stability of phage T4 lysozyme (1987), Methods Enzymol., 154E, 511-533.
[Dobson 1984] Dobson, D.E.; Prager, E.M.; Wilson, A.C. Stomach lysozymes of ruminants. I. Distribution and catalytic properties (1984), J. Biol. Chem., 259, 11607-11616.
[Szewczyk 1983] Szewczyk, B.; Skorko, R. Purification and some properties of bacteriophage T4 particle-associated lysozyme (1983), Eur. J. Biochem., 133, 717-722.
[Kondo 1982] Kondo, K.; Fujio, H.; Amano, T. Chemical and immunological properties and amino acid sequences of three lysozymes from Peking-duck egg white (1982), J. Biochem., 91, 571-587.
[Szewczyk 1981] Szewczyk, B.; Skorko, R. Lysozyme activity of bacteriophage T4 ghosts (1981), Biochim. Biophys. Acta, 662, 131-137.
[Ochi 1978] Ochi, N.; Azegami, M.; Ishi, S. Bacteriolytic enzyme induced from pyocinogenic Pseudomonas aeruginosa (1978), J. Biochem., 83, 727-736.
[Gayen 1977] Gayen, S.K.; Som, S.; Sinha, N.K.; Sen, A. Lysozymes in egg whites of toroises and turtle. Purification and properties of egg white lysozyme of Trionyx gangeticus cuvier (1977), Arch. Biochem. Biophys., 183, 432-442.
[Fernandez-Sousa 1977] Fernandez-Sousa, J.M.; Gavilanse, J.G.; Municio, A.M.; Perez-Arando, A.; Rodriguez, R. Lysozyme from the insect Ceratitis capitata eggs (1977), Eur. J. Biochem., 72, 25-33.
[Wang 1991] Wang, S.L.; Murao, S.; Arai, M. Inhibition of lysozyme activity by acidic polymers (1991), Agric. Biol. Chem., 55, 1401-1402.
[Perin 1973] Perin, J.P.; Jolles, P. The lysozyme of Nephthys hombergii (Annelid). II. Study of some enzymatic properties (1973), Mol. Cell. Biochem., 2, 189-195.
[Tsugita 1971] Tsugita, A. Phage lysozyme and other lytic enzymes (1971), The Enzymes, 3rd Ed. (Boyer, P. D. , ed. ), 5, 343-411.
[Jauregui-Adell 1972] Jauregui-Adell, J.; Cladel, G.; Ferraz-Pina, C.; Rech, J. Isolation and partial characterization of mare milk lysozyme (1972), Arch. Biochem. Biophys., 151, 353-355.
[Koteswara Rao 1971] Koteswara Rao, G.R.; Burma, D.P. Purification and properties of phage P22-induced lysozyme (1971), J. Biol. Chem., 246, 6474-6479.
[Buss 1971] Buss, D.H. Isolation and partial characterization of lysozyme from baboon milk (1971), Biochim. Biophys. Acta, 236, 587-592.
[Bernier 1971] Bernier, I.; van Leemputten, E.; Horisberger, M.; Bush, D.A.; Jolles, P. The turnip lysozyme (1971), FEBS Lett., 14, 100-104.
[Black 1969] Black, L.W.; Hogness, D.S. The lysozyme of bacteriophage lambda. I. Purification and molecular weight (1969), J. Biol. Chem., 244, 1968-1975.
[Ito 1993] Ito, Y.; Yamada, H.; Nakamura, M.; Yoshikawa, A.; Ueda, T.; Imoto, T. The primary structures and properties of non-stomach lysozymes of sheep and cow, and implication for functional divergence of lysozyme (1993), Eur. J. Biochem., 213, 649-658.
[Wang 1997] Wang, S.L.; Chang, W.T. Purification and characterization of two bifunctional chitinases/lysozymes extracellulary produced by Pseudomonas aeruginosa K-187 in a shrimp and crab shell powder medium (1997), Appl. Environ. Microbiol., 63, 380-386.
[Minic 1998] Minic, Z.; Brown, S.; De Kouchkovsky, Y.; Schultze, M.; Staehelin, C. Purification and characterization of a novel chitinase-lysozyme, of another chitinase, both hydrolysing Rhizobium meliloti Nod factors, and of a pathogenesis-related protein from Medicago sativa roots (1998), Biochem. J., 332, 329-335.
[Kopacek 1999] Kopacek, P.; Vogt, R.; Jindrak, L.; Weise, C.; Safarik, I. Purification and characterization of the lysozyme from the gut of the soft tick Ornithodoros moubata (1999), Insect Biochem. Mol. Biol., 29, 989-997.
[Croux 1992] Croux, C.; Canard, B.; Goma, G.; Sucaille, P. Purification and characterization of an extracellular muramidase of Clostridium acetobutylicum ATCC 824 that acts on non-N-acetylated peptidoglycan (1992), Appl. Environ. Microbiol., 58, 1075-1081.
[Ito 1995] Ito, Y.; Nakamura, M.; Hotani, T.; Imoto, T. Insect lysozyme from house fly (Musca domestica) larvae: Possible digestive function based on sequence and enzymatic properties (1995), J. Biochem., 118, 546-551.
[Ueda 1991] Ueda, T.; Yamada, H.; Sakamoto, N.; Abe, Y.; Kawano, K.; Terada, Y.; Imoto, T. Preparations and properties of a lysozyme derivative in which two domains are cross-linked intramolecularly between Trp62 and Asp101 (1991), J. Biochem., 110, 719-725.
[Spencer 1999] Spencer, A.; Morozow-Roche, L.; Noppe, W.; MacKenzie, D.A.; Jeenes, D.J.; Joniau, M.; Dobson, C.M.; Archer, D.B. Expression, purification, and characterization of the recombinant calcium-binding equine lysozyme secreted by the filamentous fungus Aspergillus niger: Comparisons with the production of hen and human lysozymes (1999), Protein Expr. Purif., 16, 171-180.
[Kato 1992] Kato, A.; Tanimoto, S.; Muraki, Y.; Kobayashi, K.; Kumagai, I. Structural and functional properties of hen egg-white lysozyme deamidated by protein engineering (1992), Biosci. Biotechnol. Biochem., 56, 1424-1428.
[Zimmer 2002] Zimmer, M.; Vukov, N.; Scherer, S.; Loessner, M.J. The murein hydrolase of the bacteriophage phi3626 dual lysis system is active against all tested Clostridium perfringens strains (2002), Appl. Environ. Microbiol., 68, 5311-5317.
[Huard 2003] Huard, C.; Miranda, G.; Wessner, F.; Bolotin, A.; Hansen, J.; Foster, S.J.; Chapot-Chartier, M.P. Characterization of AcmB, an N-acetylglucosaminidase autolysin from Lactococcus lactis (2003), Microbiology, 149, 695-705.
[Deshpande 2005] Deshpande, A.; Nimsadkar, S.; Mande, S.C. Effect of alcohols on protein hydration: crystallographic analysis of hen egg-white lysozyme in the presence of alcohols (2005), Acta Crystallogr. Sect. D, 61, 1005-1008.
[Callewaert 2005] Callewaert, L.; Masschalck, B.; Deckers, D.; Nakimbugwe, D.; Atanassova, M.; Aertsen, A.; Michiels, C.W. Purification of Ivy, a lysozyme inhibitor from Escherichia coli, and characterization of its specificity for various lysozymes (2005), Enzyme Microb. Technol., 37, 205-211.
[Nakimbugwe 2006a] Nakimbugwe, D.; Masschalck, B.; Deckers, D.; Callewaert, L.; Aertsen, A.; Michiels, C.W. Cell wall substrate specificity of six different lysozymes and lysozyme ihibitory activity of bacterial extracts (2006), FEMS Microbiol. Lett., 259, 41-46.
[Higman 2004] Higman, V.A.; Boyd, J.; Smith, L.J.; Redfield, C. Asparagine and glutamine side-chain conformation in solution and crystal: a comparison for hen egg-white lysozyme using residual dipolar couplings (2004), J. Biomol. NMR, 30, 327-346.
[Marana 2006] Marana, S.R.; Cancado, F.C.; Valerio, A.A.; Ferreira, C.; Terra, W.R.; Barbosa, J.A. Crystallization, data collection and phasing of two digestive lysozymes from Musca domestica (2006), Acta Crystallogr. Sect. F, 62, 750-752.
[Tsfasman 2007] Tsfasman, I.M.; Sitkin, B.V.; Lysanskaya, V.Y.; Stepnaya, O.A.; Kulaev, I.S. Substrate specificity and some physicochemical properties of autolytic enzymes of the bacterium Lysobacter sp. XL 1 (2007), Biokhimiya, 72, 760-765.
[Cheng 2006] Cheng, Y.C.; Lobo, R.F.; Sandler, S.I.; Lenhoff, A.M. Kinetics and equilibria of lysozyme precipitation and crystallization in concentrated ammonium sulfate solutions (2006), Biotechnol. Bioeng., 94, 177-188.
[Hirakawa 2006] Hirakawa, H.; Kawahara, Y.; Ochi, A.; Muta, S.; Kawamura, S.; Torikata, T.; Kuhara, S. Construction of enzyme-substrate complexes between hen egg-white lysozyme and N-acetyl-D-glucosamine hexamer by systematic conformational search and molecular dynamics simulation (2006), J. Biochem., 140, 221-227.
[Cancado 2007] Cancado, F.C.; Valerio, A.A.; Marana, S.R.; Barbosa, J.A. The crystal structure of a lysozyme c from housefly Musca domestica, the first structure of a digestive lysozyme (2007), J. Struct. Biol., 160, 83-92.
[Zhao 2007] Zhao, J.; Song, L.; Li, C.; Zou, H.; Ni, D.; Wang, W.; Xu, W. Molecular cloning of an invertebrate goose-type lysozyme gene from Chlamys farreri, and lytic activity of the recombinant protein (2007), Mol. Immunol., 44, 1198-1208.
[Lee 2006] Lee, C.N.; Lin, J.W.; Chow, T.Y.; Tseng, Y.H.; Weng, S.F. A novel lysozyme from Xanthomonas oryzae phage varphiXo411 active against Xanthomonas and Stenotrophomonas (2006), Protein Expr. Purif., 50, 229-237.
[Yousef 2006] Yousef, M.S.; Bischoff, N.; Dyer, C.M.; Baase, W.A.; Matthews, B.W. Guanidinium derivatives bind preferentially and trigger long-distance conformational changes in an engineered T4 lysozyme (2006), Protein Sci., 15, 853-861.
[Yang 2008] Yang, G.; Gao, Y.; Feng, J.; Huang, Y.; Li, S.; Liu, Y.; Liu, C.; Fan, M.; Shen, B.; Shao, N. C-terminus of TRAP in Staphylococcus can enhance the activity of lysozyme and lysostaphin (2008), Acta Biochim. Biophys. Sin., 40, 452-458.
[Fokine 2008] Fokine, A.; Miroshnikov, K.A.; Shneider, M.M.; Mesyanzhinov, V.V.; Rossmann, M.G. Structure of the bacteriophage phi KZ lytic transglycosylase gp144 (2008), J. Biol. Chem., 283, 7242-7250.
[Chen 2009] Chen, F.F.; Tang, Y.N.; Wang, S.L.; Gao, H.W. Binding of brilliant red compound to lysozyme: insights into the enzyme toxicity of water-soluble aromatic chemicals (2009), Amino Acids, 36, 399-407.
[Lin 2009] Lin, K.C.; Wey, M.T.; Kan, L.S.; Shiuan, D. Characterization of the interactions of lysozyme with DNA by surface plasmon resonance and circular dichroism spectroscopy (2009), Appl. Biochem. Biotechnol., 158, 631-641.
[Zhang 2009] Zhang, Y.; Huang, J.; Zhou, B.; Zhang, C.; Liu, W.; Miao, X.; Huang, Y. Up-regulation of lysozyme gene expression during metamorphosis and immune challenge of the cotton bollworm, Helicoverpa armigera (2009), Arch. Insect Biochem. Physiol., 70, 18-29.
[Matsushita 2008] Matsushita, I.; Yanase, H. A novel thermophilic lysozyme from bacteriophage phiIN93 (2008), Biochem. Biophys. Res. Commun., 377, 89-92.
[Yum 2009] Yum, S.; Kim, M.J.; Xu, Y.; Jin, X.L.; Yoo, H.Y.; Park, J.W.; Gong, J.H.; Choe, K.M.; Lee, B.L.; Ha, N.C. Structural basis for the recognition of lysozyme by MliC, a periplasmic lysozyme inhibitor in Gram-negative bacteria (2009), Biochem. Biophys. Res. Commun., 378, 244-248.
[Ando 2008] Ando, N.; Barstow, B.; Baase, W.A.; Fields, A.; Matthews, B.W.; Gruner, S.M. Structural and thermodynamic characterization of T4 lysozyme mutants and the contribution of internal cavities to pressure denaturation (2008), Biochemistry, 47, 11097-11109.
[Maroufi 2008] Maroufi, B.; Ranjbar, B.; Khajeh, K.; Naderi-Manesh, H.; Yaghoubi, H. Structural studies of hen egg-white lysozyme dimer: comparison with monomer (2008), Biochim. Biophys. Acta, 1784, 1043-1049.
[Wu 2008] Wu, X.; Narsimhan, G. Effect of surface concentration on secondary and tertiary conformational changes of lysozyme adsorbed on silica nanoparticles (2008), Biochim. Biophys. Acta, 1784, 1694-1701.
[Kumar 2009] Kumar, S.; Ravi, V.K.; Swaminathan, R. Suppression of lysozyme aggregation at alkaline pH by tri-N-acetylchitotriose (2009), Biochim. Biophys. Acta, 1794, 913-920.
[Kawamura 2008a] Kawamura, S.; Chijiiwa, Y.; Minematsu, T.; Fukamizo, T.; Varum, K.M.; Torikata, T. The role of Arg114 at subsites E and F in reactions catalyzed by hen egg-white lysozyme (2008), Biosci. Biotechnol. Biochem., 72, 823-832.
[Nonaka 2009] Nonaka, Y.; Akieda, D.; Aizawa, T.; Watanabe, N.; Kamiya, M.; Kumaki, Y.; Mizuguchi, M.; Kikukawa, T.; Demura, M.; Kawano, K. X-ray crystallography and structural stability of digestive lysozyme from cow stomach (2009), FEBS J., 276, 2192-2200.
[Paskewitz 2008] Paskewitz, S.M.; Li, B.; Kajla, M.K. Cloning and molecular characterization of two invertebrate-type lysozymes from Anopheles gambiae (2008), Insect Mol. Biol., 17, 217-225.
[Desfougeres 2008] Desfougeres, Y.; Lechevalier, V.; Pezennec, S.; Artzner, F.; Nau, F. Dry-heating makes hen egg white lysozyme an efficient foaming agent and enables its bulk aggregation (2008), J. Agric. Food Chem., 56, 5120-5128.
[Annunziata 2008] Annunziata, O.; Payne, A.; Wang, Y. Solubility of lysozyme in the presence of aqueous chloride salts: common-ion effect and its role on solubility and crystal thermodynamics (2008), J. Am. Chem. Soc., 130, 13347-13352.
[Goto 2008] Goto, T.; Ohkuri, T.; Shioi, S.; Abe, Y.; Imoto, T.; Ueda, T. Crystal structures of K33 mutant hen lysozymes with enhanced activities (2008), J. Biochem., 144, 619-623.
[Hirakawa 2008] Hirakawa, H.; Ochi, A.; Kawahara, Y.; Kawamura, S.; Torikata, T.; Kuhara, S. Catalytic reaction mechanism of goose egg-white lysozyme by molecular modelling of enzyme-substrate complex (2008), J. Biochem., 144, 753-761.
[Siritapetawee 2009] Siritapetawee, J.; Thammasirirak, S.; Robinson, R.C.; Yuvaniyama, J. The 1.9 A X-ray structure of egg-white lysozyme from Taiwanese soft-shelled turtle (Trionyx Sinensis Wiegmann) exhibits structural differences from the standard chicken-type lysozyme (2009), J. Biochem., 145, 193-198.
[Takezawa 2008] Takezawa, A.; Ohshima, Y.; Sudo, T.; Asami, O.; Nohara, D. Renaturation of lysozyme with a protein disulfide isomerase chaperone results in enzyme super activity (2008), J. Biosci. Bioeng., 106, 503-506.
[Wang 2009a] Wang, S.S.; Chao, H.S.; Liu, H.L.; Liu, H.S. Stability of hen egg white lysozyme during denaturation is enhanced by pretreatment with supercritical carbon dioxide (2009), J. Biosci. Bioeng., 107, 355-359.
[Ren 2009] Ren, Q.; Zhao, X.; Wang, J. Molecular characterization and expression analysis of a chicken-type lysozyme gene from housefly (Musca domestica) (2009), J. Genet. Genomics, 36, 7-16.
[Ursic-Bedoya 2008] Ursic-Bedoya, R.J.; Nazzari, H.; Cooper, D.; Triana, O.; Wolff, M.; Lowenberger, C. Identification and characterization of two novel lysozymes from Rhodnius prolixus, a vector of Chagas disease (2008), J. Insect Physiol., 54, 593-603.
[Kyomuhendo 2008] Kyomuhendo, P.; Nilsen, I.W.; Brandsdal, B.O.; Smalas, A.O. Structural evidence for lack of inhibition of fish goose-type lysozymes by a bacterial inhibitor of lysozyme (2008), J. Mol. Model., 14, 777-788.
[Iwai 2008] Iwai, W.; Yagi, D.; Ishikawa, T.; Ohnishi, Y.; Tanaka, I.; Niimura, N. Crystallization and evaluation of hen egg-white lysozyme crystals for protein pH titration in the crystalline state (2008), J. Synchrotron Radiat., 15, 312-315.
[Xing 2008] Xing, Y.; Feng-Ying, G.; Qing-Mei, Z.; Jun-Jie, B.; Huan, W.; Hai-Hua, L.; Qing, J. Cloning and characterization of the tiger shrimp lysozyme (2008), Mol. Biol. Rep., 36, 1239-1246.
[Chaudhary 2009] Chaudhary, N.; Nagaraj, R. Hen lysozyme amyloid fibrils induce aggregation of erythrocytes and lipid vesicles (2009), Mol. Cell. Biochem., 328, 209-215.
[Callewaert 2008] Callewaert, L.; Aertsen, A.; Deckers, D.; Vanoirbeek, K.G.; Vanderkelen, L.; Van Herreweghe, J.M.; Masschalck, B.; Nakimbugwe, D.; Robben, J.; Michiels, C.W. A new family of lysozyme inhibitors contributing to lysozyme tolerance in gram-negative bacteria (2008), PLoS Pathog., 4, e1000019.
[Peng 2008] Peng, Q.; Li, H. Atomic force microscopy reveals parallel mechanical unfolding pathways of T4 lysozyme: evidence for a kinetic partitioning mechanism (2008), Proc. Natl. Acad. Sci. USA, 105, 1885-1890.
[Caldarini 2009] Caldarini, M.; Vasile, F.; Provasi, D.; Longhi, R.; Tiana, G.; Broglia, R.A. Identification and characterization of folding inhibitors of hen egg lysozyme: an example of a new paradigm of drug design (2009), Proteins, 74, 390-399.
[Kajla 2010] Kajla, M.K.; Andreeva, O.; Gilbreath, T.M.; Paskewitz, S.M. Characterization of expression, activity and role in antibacterial immunity of Anopheles gambiae lysozyme c-1 (2010), Comp. Biochem. Physiol. B, 155, 201-209.
[Ganguli 2009] Ganguli, S.; Yoshimoto, K.; Tomita, S.; Sakuma, H.; Matsuoka, T.; Shiraki, K.; Nagasaki, Y. Regulation of lysozyme activity based on thermotolerant protein/smart polymer complex formation (2009), J. Am. Chem. Soc., 131, 6549-6553.
[Cancado 2010] Cancado, F.C.; Barbosa, J.A.; Marana, S.R. Role of the triad N46, S106 and T107 and the surface charges in the determination of the acidic pH optimum of digestive lysozymes from Musca domestica (2010), Comp. Biochem. Physiol. B, 155, 387-395.
[Kyomuhendo 2010] Kyomuhendo, P.; Myrnes, B.; Brandsdal, B.O.; Smalas, A.O.; Nilsen, I.W.; Helland, R. Thermodynamics and structure of a salmon cold active goose-type lysozyme (2010), Comp. Biochem. Physiol. B, 156, 254-263.
[Huang 2011] Huang, P.; Li, W.S.; Xie, J.; Yang, X.M.; Jiang, D.K.; Jiang, S.; Yu, L. Characterization and expression of HLysG2, a basic goose-type lysozyme from the human eye and testis (2011), Mol. Immunol., 48, 524-531.
[Held 2014] Held, J.; van Smaalen, S. The active site of hen egg-white lysozyme: flexibility and chemical bonding (2014), Acta Crystallogr. Sect. D, 70, 1136-1146.
[Kawamura 2012] Kawamura, S.; Toshima, G.; Chijiiwa, Y.; Torikata, T.; Araki, T. Amino acid sequence of Egyptian goose egg-white lysozyme and effects of amino acid substitution on the enzymatic activity (2012), Biosci. Biotechnol. Biochem., 76, 691-698.
[Kuwano 2013] Kuwano, Y.; Yoneda, K.; Kawaguchi, Y.; Araki, N.; Araki, T. The complete amino acid sequence and enzymatic properties of an i-type lysozyme isolated from the common orient clam (Meretrix lusoria) (2013), Biosci. Biotechnol. Biochem., 77, 2269-2277.
[Zhang 2012] Zhang, S.; Zhu, D.; Chang, M.; Zhao, Q.; Jiao, R.; Huang, B.; Fu, J.; Liu, Z.; Nie, P. Three goose-type lysozymes in the gastropod Oncomelania hupensis: cDNA sequences and lytic activity of recombinant proteins (2012), Dev. Comp. Immunol., 36, 241-246.
[Myrnes 2013] Myrnes, B.; Seppola, M.; Johansen, A.; Overb?, K.; Callewaert, L.; Vanderkelen, L.; Michiels, C.W.; Nilsen, I.W. Enzyme characterisation and gene expression profiling of Atlantic salmon chicken- and goose-type lysozymes (2013), Dev. Comp. Immunol., 40, 11-19.
[Bathige 2013] Bathige, S.D.; Umasuthan, N.; Kasthuri, S.R.; Whang, I.; Lim, B.S.; Nam, B.H.; Lee, J. A bifunctional invertebrate-type lysozyme from the disk abalone, Haliotis discus discus: genome organization, transcriptional profiling and biological activities of recombinant protein (2013), Dev. Comp. Immunol., 41, 282-294.
[Ding 2014] Ding, J.; Wang, R.; Yang, F.; Zhao, L.; Qin, Y.; Zhang, G.; Yan, X. Identification and characterization of a novel phage-type like lysozyme from Manila clam, Ruditapes philippinarum (2014), Dev. Comp. Immunol., 47, 81-89.
[Yu 2013] Yu, L.P.; Sun, B.G.; Li, J.; Sun, L. Characterization of a c-type lysozyme of Scophthalmus maximus: expression, activity, and antibacterial effect (2013), Fish Shellfish Immunol., 34, 46-54.
[Pridgeon 2013] Pridgeon, J.W.; Klesius, P.H.; Dominowski, P.J.; Yancey, R.J.; Kievit, M.S. Recombinant goose-type lysozyme in channel catfish: lysozyme activity and efficacy as plasmid DNA immunostimulant against Aeromonas hydrophila infection (2013), Fish Shellfish Immunol., 35, 1309-1319.
[Guo 2014] Guo, Y.; He, H. Identification and characterization of a goose-type lysozyme from sewage snail Physa acuta (2014), Fish Shellfish Immunol., 39, 321-325.
[Lamppa 2013] Lamppa, J.W.; Tanyos, S.A.; Griswold, K.E. Engineering Escherichia coli for soluble expression and single step purification of active human lysozyme (2013), J. Biotechnol., 164, 1-8.
[Zhang 2014] Zhang, H.; Fu, G.; Zhang, D. Cloning, characterization, and production of a novel lysozyme by different expression hosts (2014), J. Microbiol. Biotechnol., 24, 1405-1412.
[Lian 2012] Lian, Z.; Ma, Z.; Wei, J.; Liu, H. Preparation and characterization of immobilized lysozyme and evaluation of its application in edible coatings (2012), Process Biochem., 47, 201-208.
[Pham 2012] Pham, E.; Truong, K. Engineered regulation of lysozyme by the SH3-CB1 binding interaction (2012), Protein Eng. Des. Sel., 25, 307-311.
[Langley 2017] Langley, D.; Crossett, B.; Schofield, P.; Jackson, J.; Zeraati, M.; Maltby, D.; Christie, M.; Burnett, D.; Brink, R.; Goodnow, C.; Christ, D. Structural basis of antigen recognition Crystal structure of duck egg lysozyme (2017), Acta Crystallogr. Sect. D, 73, 910-920 .
[Atakisi 2018] Atakisi, H.; Moreau, D.; Thorne, R. Effects of protein-crystal hydration and temperature on side-chain conformational heterogeneity in monoclinic lysozyme crystals (2018), Acta Crystallogr. Sect. D, 74, 264-278 .
[Manikandan 2015] Manikandan, M.; Balasubramaniam, R.; Chun, S.C. A single-step purification of cauliflower lysozyme and its dual role against bacterial and fungal plant pathogens (2015), Appl. Biochem. Biotechnol., 177, 556-566 .
[Kurdyumov 2015] Kurdyumov, A.S.; Manuvera, V.A.; Baskova, I.P.; Lazarev, V.N. A comparison of the enzymatic properties of three recombinant isoforms of thrombolytic and antibacterial protein - Destabilase-Lysozyme from medicinal leech (2015), BMC Biochem., 16, 27 .
[Langley 2018] Langley, D.B.; Christ, D. Crystal structure of duck egg lysozyme isoform II (DEL-II) (2018), BMC Struct. Biol., 18, 10 .
[Takemi 2019] Takemi, S.; Ojima, S.; Tanaka, T.; Sakai, T.; Sakata, I. Identification and characterization of an antimicrobial peptide, lysozyme, from Suncus murinus (2019), Cell Tissue Res., 376, 401-412 .
[Tihonov 2015] Tihonov, M.M.; Milyaeva, O.Y.; Noskov, B.A. Dynamic surface properties of lysozyme solutions. Impact of urea and guanidine hydrochloride (2015), Colloids Surf. B Biointerfaces, 129, 114-120 .
[Matano 2015] Matano, M.; Nakajima, K.; Kashiwagi, Y.; Udaka, S.; Maehashi, K. Sweetness characterization of recombinant human lysozyme (2015), Comp. Biochem. Physiol. B, 188, 8-14 .
[Wang 2018] Wang, Z.Z.; Zhan, L.Q.; Chen, X.X. Two types of lysozymes from the whitefly Bemisia tabaci Molecular characterization and functional diversification (2018), Dev. Comp. Immunol., 81, 252-261 .
[Li 2018] Li, C.; Zhao, Y.; Liu, T.; Huang, J.; Zhang, Q.; Liu, B.; Xiao, S.; Wang, H.; Liu, B.; Wang, J.; Cong, L. The distribution and function characterization of the i type lysozyme from Apostichopus japonicus (2018), Fish Shellfish Immunol., 74, 419-425 .
[Zhang 2018] Zhang, S.; Xu, Q.; Boscari, E.; Du, H.; Qi, Z.; Li, Y.; Huang, J.; Di, J.; Yue, H.; Li, C.; Congiu, L.; Wei, Q. Characterization and expression analysis of g- and c-type lysozymes in Dabrys sturgeon (Acipenser dabryanus) (2018), Fish Shellfish Immunol., 76, 260-265 .
[Cai 2019] Cai, S.; Zhang, Y.; Wu, F.; Wu, R.; Yang, S.; Li, Y.; Xu, Y. Identification and functional characterization of a c-type lysozyme from Fenneropenaeus penicillatus (2019), Fish Shellfish Immunol., 88, 161-169 .
[Wu 2019] Wu, T.; Jiang, Q.; Wu, D.; Hu, Y.; Chen, S.; Ding, T.; Ye, X.; Liu, D.; Chen, J. What is new in lysozyme research and its application in food industry? A review (2019), Food Chem., 274, 698-709 .
[Guan 2019] Guan, Y.F.; Lai, S.Y.; Lin, C.S.; Suen, S.Y.; Wang, M.Y. Purification of lysozyme from chicken egg white using diatom frustules (2019), Food Chem., 286, 483-490 .
[Beckert 2016] Beckert, A.; Wiesner, J.; Schmidtberg, H.; Lehmann, R.; Baumann, A.; Vogel, H.; Vilcinskas, A. Expression and characterization of a recombinant i-type lysozyme from the harlequin ladybird beetle Harmonia axyridis (2016), Insect Mol. Biol., 25, 202-215 .
[Sheng 2016] Sheng, L.; Wang, J.; Huang, M.; Xu, Q.; Ma, M. The changes of secondary structures and properties of lysozyme along with the egg storage (2016), Int. J. Biol. Macromol., 92, 600-606 .
[Elmogy 2015] Elmogy, M.; Bassal, T.T.; Yousef, H.A.; Dorrah, M.A.; Mohamed, A.A.; Duvic, B. Isolation, characterization, kinetics, and enzymatic and nonenzymatic microbicidal activities of a novel c-type lysozyme from plasma of Schistocerca gregaria (Orthoptera Acrididae) (2015), J. Insect Sci., 15, 57 .
[Bresolin de Souza 2016] Bresolin de Souza, K.; Asker, N.; Joensson, E.; Foerlin, L.; Sturve, J. Increased activity of lysozyme and complement system in Atlantic halibut exposed to elevated CO2 at six different temperatures (2016), Mar. Environ. Res., 122, 143-147 .
[Dai 2015] Dai, W.; Wu, D.; Zhang, M.; Wen, C.; Xie, Y.; Hu, B.; Jian, S.; Zeng, M.; Tao, Z. Molecular cloning and functional characterization of a novel i-type lysozyme in the freshwater mussel Cristaria plicata (2015), Microbiol. Immunol., 59, 744-755 .
[Oliveira Silva 2015] Oliveira Silva, C.; Petersen, S.B.; Pinto Reis, C.; Rijo, P.; Molpeceres, J.; Vorum, H.; Neves-Petersen, M.T. Lysozyme photochemistry as a function of temperature. The protective effect of nanoparticles on lysozyme photostability (2015), PLoS ONE, 10, e0144454 .
[Wu 2015] Wu, H.; Cao, D.; Liu, T.; Zhao, J.; Hu, X.; Li, N. Purification and characterization of recombinant human lysozyme from eggs of transgenic chickens (2015), PLoS ONE, 10, e0146032 .
[Floros 2017] Floros, S.; Liakopoulou-Kyriakides, M.; Karatasos, K.; Papadopoulos, G.E. Frequency dependent non-thermal effects of oscillating electric fields in the microwave region on the properties of a solvated lysozyme system A molecular dynamics study (2017), PLoS ONE, 12, e0169505 .
[Yang 2019] Yang, T.; Lesnierowski, G. Changes in selected physicochemical properties of lysozyme modified with a new method using microwave field and oxidation (2019), PLoS ONE, 14, e0213021 .
[Boura 2017] Boura, E.; Baumlova, A.; Chalupska, D.; Dubankova, A.; Klima, M. Metal ions-binding T4 lysozyme as an intramolecular protein purification tag compatible with X-ray crystallography (2017), Protein Sci., 26, 1116-1123 .
[Sharma 2016] Sharma, P.; Verma, N.; Singh, P.K.; Korpole, S.; Ashish, S. Characterization of heat induced spherulites of lysozyme reveals new insight on amyloid initiation (2016), Sci. Rep., 6, 22475 .
[Tegl 2016] Tegl, G.; Oehlknecht, C.; Vielnascher, R.; Rollett, A.; Hofinger-Horvath, A.; Kosma, P.; Guebitz, G. Cellobiohydrolases produce different oligosaccharides from chitosan (2016), Biomacromolecules, 17, 2284-2292 .